Reaction: Chlorophyll c1 + NADPH = Protochlorophyllide a + hnu + NADP(+)
Not balanced or not checked.

The same reaction in each source database:
- BiGG: H+ + Nicotinamide adenine dinucleotide phosphate - reduced + Chlorophyll c1 = Nicotinamide adenine dinucleotide phosphate + Protochlorophyllide a + Light

Names: Chlorophyll C1 synthase

Source identifiers: BiGG CHLPC1S_h
MetaNetX MNXR155225
